# Enterobacteria phage head-tail connector protein FII
KEGG ortholog K26966
Symbol: FII

## Pathways
* Virion - Bacteriophage lambda (map03258)

## Functional classification
* KEGG Orthology (KO) > Brite Hierarchies > Viral protein families > Viral proteins
* Viral proteins > dsDNA viruses (phages) > Escherichia phage

## References
* Casjens S. Bacteriophage lambda FII gene protein: role in head assembly. J Mol Biol 90:1-20 (1974) PMID:4616093
